Eif4b: innate immunity interactions
Curated in InnateDB. Organism: Mus musculus.

Eif3a interacts with Eif4b (physical association). anti bait coimmunoprecipitation, embryonic fibroblast cell line, PMID 19289497